volatile cinnamoic ester biosynthesis

Organisms with evidence: Clarkia breweri, Ocimum basilicum
Source: PlantCyc 17.0

Reactions in order:
1. S-adenosyl-L-methionine + chavicol => H+ + methylchavicol + S-adenosyl-L-homocysteine (EC 2.1.1.146; RXN-6742)
   enzyme: S-adenosyl-L-methionine:chavicol-O-methyltransferase [Ocimum basilicum], gene not recorded
2. S-adenosyl-L-methionine + eugenol => H+ + methyleugenol + S-adenosyl-L-homocysteine (EC 2.1.1.146; RXN-6741)
   enzyme: S-adenosyl-L-methionine:eugenol-O-methyltransferase [Ocimum basilicum], encoded by G-7963
   enzyme: S-adenosyl-L-methionine:(iso)eugenol-O-methyltransferase [Clarkia breweri], encoded by G-7961; inhibited by Fe3+, Cu2+, Fe2+, Mn2+, Zn2+
3. S-adenosyl-L-methionine + isoeugenol => H+ + isomethyleugenol + S-adenosyl-L-homocysteine (EC 2.1.1.146, 2.1.1.279; 2.1.1.146-RXN)
   enzyme: S-adenosyl-L-methionine:(iso)eugenol-O-methyltransferase [Clarkia breweri], encoded by G-7961; inhibited by Zn2+, Fe3+, Fe2+, Mn2+, Cu2+
4. S-adenosyl-L-methionine + trans-cinnamate => methylcinnamate + S-adenosyl-L-homocysteine (RXN-6721)
   enzyme: S-adenosyl-L-methionine:cinnamic acid carboxymethyltransferase [Ocimum basilicum], gene not recorded; inhibited by Cu2+

Genes (2): G-7963, G-7961

Identifier: PWY-4201
Pathway class: Cinnamate Biosynthesis; Metabolic Clusters
Expected taxonomic range: Magnoliopsida
References: PMID 10995350, 21807213, 21879766, 12872929, 21492885, 12657305, 15326281, 12732318, 10712525, 10415125, 9439593, 9159948, 11884690

Summary:
General information: A broad variety of volatile ester compounds have been found to constitute components of complex cocktails in numerous plants emitted to serve in both reproductive and vegetative processes. More than 1.000 low-molecular-weight organic compounds have been identified to date [PMID 15326281], most of them components of floral scents. The flower volatiles function as pollinator attractants but may also be involved in defense mechanism, such as airborne signals to attract natural predators of herbivores [PMID 12732318], to directly repel herbivores or to activate defense-related genes in neighboring plants or healthy tissue in infected plants (Shulaev et al. 1997). Although phenylpropanoid derivatives are not usually volatile, some of them with a reduced carboxyl group at C9 (e.g. aldehydes, alcohols) or those containing alkyl additions to the hydroxyl groups of the benzyl ring or to the carboxyl group (i.e. esters, ethers) are volatile [PMID 10712525]. Methyl(iso)eugenol, methylchavicol and methylcinnamate are frequently found and investigated in floral scents of Clarkia breweri and Ocimum basilicum. Together with benzenoid esters, terpenoids, fatty acid derivatives, C5-branched compounds, and various nitrogen and sulfur containing compounds [PMID 15326281] cinnamoic esters form the core of physiologically active volatiles in plants. Certain volatiles such as methylsalicylate and methyl jasmonate (jasmonic acid biosynthesis) are also thought to be involved in cell-to-cell signaling. Special information: The methyltransferases involved in the reactions of the pathway (e.g. IEMT - isoeugenol methyltransferase) share high identities at the amino acid level with other methyltransferases involved in the lignin biosynthetic pathway (COMT - caffeic acid/5-hydroxyferulic acid O-methyltransferase). However, they express a distinct substrate specificity and methylation regiospecificity which is caused by only a few amino acid changes [PMID 10415125] [PMID 9439593]. It was also shown that the gene encoding IEMT in fragrant and non-fragrant lines of Clarkia breweri exhibits flower-specific and temporal expression patterns [PMID 9159948] indicating the importance of those processes for the evolution of new scents. Gang and coworkes [PMID 11884690] demonstrated that a single amino acid change discriminates the substrate specificity between CVOMT1 (chavicol-O-methyltransferase) and EOMT1 (eugenol-O-methyltransferase) in Ocimum basilicum. It was concluded that the relative ease and interconvertibility of this event leading to new specific enzymatic activities may constitute a factor facilitating convergent evolution.
